MNXR181582: alcohol dehydrogenase [NAD(P)+]

Reaction: neoabietadienol + NADP(+) = H(+) + levopimaradienal + NADPH
Mass and charge balanced.
Compounds:
- neoabietadienol (MNXM165011; metacycM:CPD-8709), C20H32O, charge 0, SMILES CC(C)=C1C=C2CCC3[C@](C)(CO)CCC[C@]3(C)[C@H]2CC1
- NADP(+) (MNXM5; chebi:58349), C21H25N7O17P3, charge -3, SMILES NC(=O)C1=CC=C[N+]([C@@H]2O[C@H](COP(=O)([O-])OP(=O)([O-])OC[C@H]3O[C@@H](N4C=NC5=C4N=CN=C5N)[C@H](OP(=O)([O-])[O-])[C@@H]3O)[C@@H](O)[C@H]2O)=C1
- H(+) (MNXM1; mnx:PROTON), H, charge 1, SMILES [H+]
- levopimaradienal (MNXM734867; metacycM:CPD-8707), C20H30O, charge 0, SMILES CC(C)C1=CC[C@H]2C(=C1)CCC1[C@]2(C)CCC[C@@]1(C)C=O
- NADPH (MNXM738702; chebi:57783), C21H26N7O17P3, charge -4, SMILES NC(=O)C1=CN([C@@H]2O[C@H](COP(=O)([O-])OP(=O)([O-])OC[C@H]3O[C@@H](N4C=NC5=C4N=CN=C5N)[C@H](OP(=O)([O-])[O-])[C@@H]3O)[C@@H](O)[C@H]2O)C=CC1
EC numbers: 1.1.1.71 (alcohol dehydrogenase [NAD(P)(+)])

The same reaction in each source database:
- ModelSEED rxn36256 (alcohol dehydrogenase [NAD(P)+]; ALCOHOL-DEHYDROGENASE-NADP+-RXN.c.metaexp.CPD-8707_CPD-8709_NADP_NADPH; alcohol dehydrogenase [NAD(P)]; alcohol:NAD(P)+ oxidoreductase; aldehyde reductase (NADPH/NADH); retinal reductase): NADP + neoabietadienol = NADPH + H+ + levopimaradienal
